Reaction: H(+) (MNXM1) [side 1] + ADP (MNXM40333) [side 1] + terpentecin (MNXM740779) [side 2] + phosphate (MNXM9) [side 1] = ATP (MNXM3) [side 1] + terpentecin (MNXM740779) [side 1] + H2O (WATER) [side 1]
Mass and charge balanced. Transport between compartments.
Compounds:
- H(+) (MNXM1; mnx:PROTON), H, charge 1, SMILES [H+]
- ADP (MNXM40333; chebi:456216), C10H12N5O10P2, charge -3, SMILES NC1=NC=NC2=C1N=CN2[C@@H]1O[C@H](COP(=O)([O-])OP(=O)([O-])[O-])[C@@H](O)[C@H]1O
- terpentecin (MNXM740779; chebi:50301), C20H28O6, charge 0, SMILES CC1=CCC[C@@H]2[C@]1(C)C(=O)[C@H](O)[C@@H](C)[C@@]2(C)C[C@@H](O)[C@]1(C(=O)C=O)CO1
- phosphate (MNXM9; chebi:43474), HO4P, charge -2, SMILES [H]OP(=O)([O-])[O-]
- ATP (MNXM3; chebi:30616), C10H12N5O13P3, charge -4, SMILES NC1=NC=NC2=C1N=CN2[C@@H]1O[C@H](COP(=O)([O-])OP(=O)([O-])OP(=O)([O-])[O-])[C@@H](O)[C@H]1O
- H2O (WATER; mnx:WATER), H2O, charge 0, SMILES [H]O[H]

The same reaction in each source database:
- ModelSEED: H2O [inside] + ATP [inside] + terpentecin [inside] = ADP [inside] + Phosphate [inside] + H+ [inside] + terpentecin [outside]

Names: xenobiotic-transporting ATPase; 3.6.3.44-RXN.ce.metaexp.CPD-10115_CPD-10115; ATP phosphohydrolase (steroid-exporting); ATP phosphohydrolase (xenobiotic-exporting); MDR protein; P-glycoprotein; PDR protein; multidrug-resistance protein; pleiotropic-drug-resistance protein; steroid-transporting ATPase
EC numbers: 3.6.3.44 (Transferred entry: 7.6.2.2)
Source identifiers: ModelSEED rxn18700
MetaNetX MNXR175003
